MNXR194812: (S)-hydroxynitrile lyase

Reaction: cyanide (MNXM1107738) + H(+) (MNXM1) + 2-methylbenzaldehyde (MNXM6361) = (2S)-Hydroxy-(2-methylphenyl)acetonitrile (MNXM1133015)
Mass and charge balanced.
Compounds:
- cyanide (MNXM1107738; chebi:17514), CN, charge -1, SMILES [C-]#N
- H(+) (MNXM1; mnx:PROTON), H, charge 1, SMILES [H+]
- 2-methylbenzaldehyde (MNXM6361; chebi:27434), C8H8O, charge 0, SMILES CC1=CC=CC=C1C=O
- (2S)-Hydroxy-(2-methylphenyl)acetonitrile (MNXM1133015; sabiorkM:31458), C9H9NO, charge 0, SMILES CC1=CC=CC=C1[C@H](O)C#N
EC numbers: 4.1.2.47 ((S)-hydroxynitrile lyase)

The same reaction in each source database:
- SABIO-RK 15352: Cyanide + 2-Methylbenzaldehyde = (2S)-Hydroxy-(2-methylphenyl)acetonitrile
